Type: protein
Organism: Homo sapiens

Targets:
[this protein] up-regulates the activity of GNA11 by binding. PMID 27515033
[this protein] up-regulates the activity of GNA15 by binding. PMID 9988720
[this protein] up-regulates the activity of GNAQ by binding. PMID 23248581

Regulator: TRHR
Identifier: P34981
Protein name: Thyrotropin-releasing hormone receptor